Automatic matches of the figure's words to Homo sapiens gene names (unchecked): JUN, TP53, HIF1A, AKT1, ALB, CASP3, TNF, IL6, BCL2, STAT3

Caption: The topological analysis of the PPI network using Cytoscape identified 10 key hub genes, shown in this network visualization. The hub genes—TP53, JUN, HIF1A, ALB, CASP3, STAT3, BCL2, TNF, AKT1, and IL6—are critical regulators in cancer pathways, as indicated by their high degree of connectivity within the network
Paper: Network pharmacology unveils the intricate molecular landscape of Chrysin in breast cancer therapeutics. Jianping Ma, et al. Discov Oncol. 2025 Dec;16(NA). PMC11847756, F3
Pathway figure: Topological analysis of the PPI network using Cytoscape identified 10 key hub genes, shown in this network visualization
